Organism: Homo sapiens

Regulation collected from pathway and interaction resources:
1. CSNK2A1 (Casein kinase II subunit alpha) inhibits [this gene product] [HINT, HPRD, HPRD-phos, IntAct, PhosphoNetworks, PhosphoPoint, PhosphoSite, SIGNOR, iPTMnet, phosphoELM; PMID 25852190, 35271311, 15659405, 17287340, 19007248, 20068231, 22113938]
2. NEK9 (Serine/threonine-protein kinase Nek9) acts on [this gene product] [HINT, HPRD, PhosphoPoint, SPIKE; PMID 14660563, 16902406]
3. CSNK2A1+CSNK2B complex inhibits [this gene product] [SPIKE; PMID 15659405]
4. DZIP3 (E3 ubiquitin-protein ligase DZIP3) inhibits [this gene product] [SPIKE; PMID 18206970]
5. HIF1A (Hypoxia-inducible factor 1-alpha) regulates transcription of [this gene product] [HTRIdb; PMID 19828020]
6. hsa-miR-211 targets the mRNA of [this gene product] [miRTarBase; PMID 24039954, 35474446]
7. hsa-miR-204-5p targets the mRNA of [this gene product] [miRTarBase; PMID 35474446]
8. hsa-miR-497 targets the mRNA of [this gene product] [miRTarBase; PMID 26755331]
9. hsa-miR-708 targets the mRNA of [this gene product] [miRTarBase; PMID 35866896]
10. Phosphorylation at Ser510 by CSNK2A1 [HPRD, KEA, PhosphoNetworks, PhosphoSite, SIGNOR, phosphoELM; PMID 15659405]
11. Phosphorylation at Ser657 by CSNK2A1 [HPRD, KEA, PhosphoSite, SIGNOR, phosphoELM; PMID 15659405, 17287340, 19007248, 20068231]
12. Phosphorylation at Ser688 by CSNK2A1 [HPRD, KEA, PhosphoNetworks, PhosphoSite, SIGNOR, phosphoELM; PMID 15659405]
13. Binding partners, no direction known: CHD1 [BioGRID, HPRD; PMID 10199952]; EXOSC10 [HPRD, SPIKE; PMID 15231747, 17145710]; MCM2 [HINT, IntAct, SPIKE; PMID 16902406, 33961781, 35271311]; MCM4 [HINT, HPRD, IntAct, SPIKE; PMID 16902406, 33961781, 35271311]; MCM6 [HINT, IntAct, SPIKE; PMID 16902406, 35271311]; MCM7 [HINT, IntAct, SPIKE; PMID 16902406, 35271311]; MYCBP [HPRD, SPIKE; PMID 16169070]; RAN [HPRD, SPIKE; PMID 12101123, 16189514]; ROBO2 [HPRD, SPIKE; PMID 16169070, 16713569]; SPI1 [DIP, HPRD; PMID 7594592]; SUPT16H [HINT, IntAct, SPIKE; PMID 10421373, 12393879, 16902406, 19214185, 31775157, 33961781, 35271311, 30021884]

Intercellular roles and location: intracellular

Target: SSRP1
Identifier: Q08945
Protein name: FACT complex subunit SSRP1